ADP-L-glycero-beta-D-manno-heptose biosynthesis in Campylobacter fetus subsp. fetus (strain 82-40)

Class: Nucleotide-sugar biosynthesis

Sub-pathway: ADP-L-glycero-beta-D-manno-heptose from D-glycero-beta-D-manno-heptose 7-phosphate
Step 1 of 4: Bifunctional protein HldE, gene hldE (CFF8240_1413), UniProt A0RQR9, EC 2.7.1.167, 2.7.7.70
  D-glycero-beta-D-manno-heptose 7-phosphate + ATP = D-glycero-beta-D-manno-heptose 1,7-bisphosphate + ADP + H(+) [RHEA:27473]
  D-glycero-beta-D-manno-heptose 1-phosphate + ATP + H(+) = ADP-D-glycero-beta-D-manno-heptose + diphosphate [RHEA:27465]
  Evidence for the pathway: by sequence model
Step 3 of 4: Bifunctional protein HldE, gene hldE (CFF8240_1413), UniProt A0RQR9, EC 2.7.1.167, 2.7.7.70
  D-glycero-beta-D-manno-heptose 7-phosphate + ATP = D-glycero-beta-D-manno-heptose 1,7-bisphosphate + ADP + H(+) [RHEA:27473]
  D-glycero-beta-D-manno-heptose 1-phosphate + ATP + H(+) = ADP-D-glycero-beta-D-manno-heptose + diphosphate [RHEA:27465]
  Evidence for the pathway: by sequence model
